Pathway figure: Angiotensin II–mediated signaling pathways regulating COX-2 expression
Paper: Chronic β-Blockade and Systemic Homeostasis: Molecular Integration of Cardiorenal and Immune Pathways, a Narrative Review. Jason Park, et al. Biomolecules. 2025 Dec;15(12). PMC12731010, F6

Caption: Angiotensin II–mediated signaling pathways regulating COX-2 expression. Binding of ANG II to AT1R activates the mitogen-activated protein kinase (MAPK) and NF-κB pathways, as well as phospholipase A2 (PLA2). Crosstalk between PKC and MAPK enables PKC to activate Raf-1 and downstream ERK, leading to ERK-mediated transcriptional regulation of the COX-2 gene [79,116]. In parallel, PKC activates IκB kinase (IKK) within the NF-κB pathway, further promoting COX-2 expression [117]
